Pathway: S-adenosyl-L-methionine biosynthesis
Organism: Francisella tularensis subsp. tularensis (strain WY96-3418)

Class: Amino-acid biosynthesis

Sub-pathway: S-adenosyl-L-methionine from L-methionine
Step 1 of 1: S-adenosylmethionine synthase, gene metK (FTW_0239), UniProt A4IWA4, EC 2.5.1.6
  L-methionine + ATP + H2O = S-adenosyl-L-methionine + phosphate + diphosphate [RHEA:21080]
  Cofactors: Mg(2+), K(+)
  Location: Cytoplasm
  Evidence for the pathway: by sequence model
